Biosynthesis of hedamycin in Streptomyces griseoruber

Organism: Streptomyces griseoruber (NCBI taxon 1943)
Biosynthetic class: PKS
Locus: AY196994.1
Annotation: completeness unknown, quality questionable.

Compounds
hedamycin: C41H50N2O11, 746.3415 Da; SMILES CC1C(C(CC(O1)C2=CC(=C(C3=C2C(=O)C4=CC(=C5C(=O)C=C(OC5=C4C3=O)C6(C(O6)C7C(O7)C)C)C)O)C8CC(C(C(O8)C)O)(C)N(C)C)N(C)C)O; bioactivity: antibacterial, cytotoxic; database ids pubchem:98033

Genes, in cluster order
AAP85335.1 (2125 aa, - strand): type I PKS. predicted role: biosynthetic; domain order PKS_KS(Modular-KS) - PKS_AT - PKS_DH - PKS_KR - PKS_PP - PKS_KS(Modular-KS)
AAP85336.1 (985 aa, - strand): type I PKS. predicted role: biosynthetic; domain order PKS_KS(Hybrid-KS) - PKS_AT - PKS_PP
AAP85337.1 (348 aa, - strand): putative 3-oxoacyl-ACP synthase. predicted role: biosynthetic; domains ksIII
AAP85338.1 (409 aa, - strand): cytochrome P450. predicted role: biosynthetic, additional; domains p450
AAP85339.1 (760 aa, - strand): UvrA-like drug resistance protein. predicted role: transport
AAP85340.1 (115 aa, - strand): anthrone oxygenase
AAP85341.1 (480 aa, - strand): 2,3-hexose dehydratase
AAP85342.1 (273 aa, - strand): putative hydroxylase. predicted role: other
AAP85343.1 (348 aa, + strand): transcription repressor
AAP85344.1 (228 aa, - strand): ACP-phosphodiesterase
AAP85345.1 (239 aa, - strand): putative N,N-dimethyltransferase. predicted role: biosynthetic, additional
AAP85346.1 (321 aa, + strand): diphospho-4-keto-2,3,6-trideoxyhexulose reductase. predicted role: biosynthetic, additional
AAP85347.1 (372 aa, + strand): aminotransferase. predicted role: biosynthetic, additional; domains DegT_DnrJ_EryC1
AAP85348.1 (380 aa, - strand): glycosyltransferase. predicted role: biosynthetic, additional; domains MGT
AAP85349.1 (260 aa, - strand): ABC transporter. predicted role: transport
AAP85350.1 (334 aa, - strand): ATP-binding protein. predicted role: transport
AAP85351.1 (272 aa, - strand): putative regulatory protein. predicted role: regulatory
AAP85352.1 (364 aa, - strand): hypothetical protein
AAP85353.1 (226 aa, + strand): putative 3-5-epimerase. predicted role: biosynthetic, additional; domains dTDP_sugar_isom
AAP85354.1 (379 aa, + strand): glycosyltransferase. predicted role: biosynthetic, additional; domains MGT
AAP85355.1 (325 aa, + strand): probable dTDP-4-keto-6-deoxyhexose reductase. predicted role: biosynthetic, additional; domains RmlD_sub_bind
AAP85356.1 (242 aa, - strand): N,N-dimethyltransferase. predicted role: biosynthetic, additional
AAP85357.1 (411 aa, - strand): putative monooxygenase. predicted role: other
AAP85358.1 (541 aa, - strand): putative secreted tripeptidylaminopeptidase. predicted role: biosynthetic, additional; domains PF00561
AAP85359.1 (325 aa, + strand): putative acyltransferase. predicted role: biosynthetic, additional; domain order PKS_AT
AAP85360.1 (319 aa, + strand): putative bifunctional cyclase dehydratase and ACP fusion. predicted role: biosynthetic, additional; domain order Polyketide_cyc2 - ACP
AAP85361.1 (421 aa, - strand): keto synthase beta. predicted role: biosynthetic; domain order PKS_KS(Modular-KS)
AAP85362.1 (422 aa, - strand): putative keto synthase alpha. predicted role: biosynthetic; domain order PKS_KS(Iterative-KS)
AAP85363.1 (321 aa, + strand): cyclase. predicted role: resistance
AAP85364.1 (259 aa, + strand): keto reductase. predicted role: biosynthetic, additional; domain order PKS_KR
AAP85365.1 (222 aa, - strand): putative TetR-family regulatory protein. predicted role: regulatory
AAP85366.1 (505 aa, + strand): membrane transport protein. predicted role: transport

References: PMID 15271354